References for The Ca2+-activated K+ Channel Auxiliary Subunit Slowpoke-β (Sloβ) Family (TC 8.A.14)
============================================================

Anjard, C. and W.F. Loomis. (2006). GABA induces terminal differentiation of Dictyostelium through a GABAB receptor. Development 133: 2253-2261.
Behrens, R., A. Nolting, F. Reimann, M. Schwarz, R. Waldschütz, and O. Pongs. (2000). hKCNMB3 and hKCNMB4, cloning and characterization of two members of the large-conductance calcium-activated potassium channel beta subunit family. FEBS Lett. 474: 99-106.
Brenner, R., T.J. Jegla, A. Wickenden, Y. Liu, and R.W. Aldrich. (2000). Cloning and functional characterization of novel large conductance calcium-activated potassium channel beta subunits, hKCNMB3 and hKCNMB4. J. Biol. Chem. 275: 6453-6461.
Bukiya, A.N., A.K. Singh, A.L. Parrill, and A.M. Dopico. (2011). The steroid interaction site in transmembrane domain 2 of the large conductance, voltage- and calcium-gated potassium (BK) channel accessory β1 subunit. Proc. Natl. Acad. Sci. USA 108: 20207-20212.
Coetzee, W.A., Y. Amalillo, J. Chiu, A. Chow, D. Lau, T. McCormack, H. Moreno, M.S. Nadal, A. Ozaita, D. Pountney, M. Saganich, E. Vega-Saenz de Miera, and B. Rudy (1999). Molecular diversity of K+ channels. Ann. N.Y. Acad. Sci USA 868: 233-285.
Granados, S.T., K. Castillo, F. Bravo-Moraga, R.V. Sepúlveda, W. Carrasquel-Ursulaez, M. Rojas, E. Carmona, Y. Lorenzo-Ceballos, F. González-Nilo, C. González, R. Latorre, and Y.P. Torres. (2019). The molecular nature of the 17β-Estradiol binding site in the voltage- and Ca-activated K (BK) channel β1 subunit. Sci Rep 9: 9965.
Ha, T.S., M.S. Heo, and C.S. Park. (2004). Functional effects of auxiliary beta4-subunit on rat large-conductance Ca2+-activated K+ channel. Biophys. J. 86: 2871-2882.
Hoshi, T., Y. Tian, R. Xu, S.H. Heinemann, and S. Hou. (2013). Mechanism of the modulation of BK potassium channel complexes with different auxiliary subunit compositions by the omega-3 fatty acid DHA. Proc. Natl. Acad. Sci. USA 110: 4822-4827.
Kuntamallappanavar, G. and A.M. Dopico. (2017). BK β1 Subunit-Dependent Facilitation Of Ethanol Inhibition Of BK Current And Cerebral Artery Constriction Is Mediated By The β1 Transmembrane Domain 2. Br J Pharmacol. [Epub: Ahead of Print]
Mangubat, E.Z., T.-T. Tseng, and E. Jakobsson. (2003). Phylogenetic analyses of potassium channel auxiliary subunits. J. Mol. Microbiol. Biotechnol. (in press).
Meera, P., M. Wallner, and L. Toro. (2000). A neuronal beta subunit (KCNMB4) makes the large conductance, voltage- and Ca2+-activated K+ channel resistant to charybdotoxin and iberiotoxin. Proc. Natl. Acad. Sci. USA 97: 5562-5567.
Prabhu, Y., R. Müller, C. Anjard, and A.A. Noegel. (2007). GrlJ, a Dictyostelium GABAB-like receptor with roles in post-aggregation development. BMC Dev Biol 7: 44.
Savalli, N., A. Kondratiev, S.B. de Quintana, L. Toro, and R. Olcese. (2007). Modes of operation of the BKCa channel beta2 subunit. J Gen Physiol 130: 117-131.
Sun, X., M.A. Zaydman, and J. Cui. (2012). Regulation of Voltage-Activated K+ Channel Gating by Transmembrane β Subunits. Front Pharmacol 3: 63.
Tao, X. and R. MacKinnon. (2019). Molecular structures of the human Slo1 K channel in complex with β4. Elife 8:.
Tseng-Crank, J., N. Godinot, T.E. Johansen, P.K. Ahring, D. Strøbaek, R. Mertz, C.D. Foster, S.P. Olesen, and P.H. Reinhart. (1996). Cloning, expression, and distribution of a Ca2+-activated K+ channel β-subunit from human brain. Proc. Natl. Acad. Sci. U.S.A. 93: 9200-9205.
Wallner, M., P. Meera, and L. Toro. (1999). Molecular basis of fast inactivation in voltage and Ca2+-activated K+ channels: a transmembrane beta-subunit homolog. Proc. Natl. Acad. Sci. U.S.A. 96: 4137-4142.
Yang, H., G. Zhang, J. Shi, U.S. Lee, K. Delaloye, and J. Cui. (2008). Subunit-specific effect of the voltage sensor domain on Ca2+ sensitivity of BK channels. Biophys. J. 94: 4678-4687.
Zarei, M.M., M. Song, R.J. Wilson, N. Cox, L.V. Colom, H.G. Knaus, E. Stefani, and L. Toro. (2007). Endocytic trafficking signals in KCNMB2 regulate surface expression of a large conductance voltage and Ca2+-activated K+ channel. Neuroscience 147: 80-89.